The Carbon Film Solid-State NanoPore (SS-NP) Family (TC 1.D.165)

Transporter Classification Database family. Class 1: Channels/Pores; subclass 1.D: Non-Ribosomally Synthesized Channels.

The Carbon Film Solid-State NanoPore (SS-NP) Family

Solid-state nanopores are widely used as a platform for stochastic nanopore sensing because they can provide better robustness, controllable pore size, and higher integrability than biological nanopores. However, the fabrication procedures, including thin film preparation and nanopore formation, require advanced micro-and nano-fabrication techniques. Takai et al. 2021 described the simple fabrication of solid-state nanopores in a commercially available material: a flat thin carbon film-coated micro-grid for a transmission electron microscope (TEM). They used two general methods for nanopore fabrication in the carbon film. The first method was a scanning TEM (STEM) electron beam method. Nanopores were fabricated by irradiating a focused electron beam on the carbon membrane on micro-grids, resulting in the production of nanopores with pore diameters ranging from 2 to 135 nm. The second method was a dielectric breakdown method in which nanopores were fabricated by applying a transmembrane voltage of 10 or 30 V through the carbon film on micro-grids. These nanopores had pore diameters ranging from 3.7 to 1345 nm. Since these nanopores were successfully fabricated in commercially available carbon thin films using readily available devices, these solid-state nanopores offer great utility in the field of nanopore research (Takai et al. 2021).

Graphene-based nanopore devices have shown potential in single molecule detection for their monoatomic membrane thickness which is roughly equal to the gap between nucleobases (Zhang et al. 2018). An adenine-based metal organic framework derived nitrogen-doped nanoporous carbon for flexible solid-state supercapacitor use has been described (Li et al. 2018). A facile method has been investigated for patterning microporous and mesoporous silica, polymer, and carbon films using a combination of lithography and solid-state chemistry (Song et al. 2008).

Structure-transport relationships of water-organic solvent co-transport occurs via a carbon molecular sieve (CMS) mechanism (Yoon et al. 2023). It uses a transport mechanism in which water-under high transmembrane pressue permeates via a Poiseuille-style mechanism, whereas p-xylene solutes in the mixture permeate via sorption-diffusion. Structure-transport relationships of water-organic solvent co-transport in carbon molecular sieve (CMS) membranes have been described (Yoon et al. 2023). The selectivity of solid-state nanopores and nanochannels can be enhanced by modifying channel charge, varying pore size, incorporating specific chemical functionality, and adjusting operating (or solution) conditions (Zhang et al. 2024).